bcl3 (ZFIN:ZDB-GENE-061013-1)
GO-CAM causal activity model. Organism: Danio rerio.

Annotated activities:
- bcl3 acts causally upstream of or within response to steroid hormone [PMID 28265462]